Pathway figure: UV-B-induced metabolic pathway rearrangement network in R
Paper: UV-B Stress-Triggered Amino Acid Reprogramming and ABA-Mediated Hormonal Crosstalk in Rhododendron chrysanthum Pall. Wang Yu, et al. Plants (Basel). 2024 Aug;13(16). PMC11359875, F7

Caption: UV-B-induced metabolic pathway rearrangement network in R. Chrysanthum. (a) Simplified modeling of amino acid-related metabolic pathways exposed to UV-B radiation. The contents of the involved metabolites are presented as heatmaps after data normalization, where the red and green arrows on the left side of the heatmaps positively represent increases and decreases in metabolite contents after UV-B radiation, respectively, and “*” indicates that the relevant metabolites changed significantly. The three adjacent squares in the left half of the heatmaps represent the expression of each metabolite from three replicate experiments (n = 3) in group M, and the three adjacent squares in the right half of the heatmaps represent the expression of each metabolite from three replicate experiments in group N. (b) Simplified modeling of JA production and signaling pathways following exogenous ABA treatment. The three adjacent squares in the left half of the heatmaps represent the expression of each metabolite from three replicate experiments (n = 3) in group N, and the three adjacent squares in the right half of the heatmaps represent the expression of each metabolite from three replicate experiments in group Q. The heights of the bars in the graph depict the means of the three biological duplicate experiments (n = 3), while the error bars depict the standard deviations of the samples. Different letter markers indicate significant differences across data groups (p < 0.05)
